Apigenin
Danio rerio, Comparative Toxicogenomics Database, MeSH D047310

Interactions in context:
- Apigenin inhibits the reaction [[6-fluorotestosterone co-treated with Norgestrel] binds to and results in increased activity of AR protein] (PMID 33049310)
- Apigenin binds to and results in increased activity of ESR1 protein (PMID 33049310)
- Apigenin binds to and results in increased activity of ESR2A protein (PMID 33049310)
- Apigenin binds to and results in increased activity of ESR2B protein (PMID 33049310)
- Apigenin binds to and results in increased activity of THRAA protein (PMID 33049310)
- Apigenin binds to and results in increased activity of THRB protein (PMID 33049310)

Effects on cell and tissue processes:
- Apigenin results in increased chemosensory behavior (PMID 29499247)
- Apigenin results in decreased embryonic morphogenesis, in Embryo, Nonmammalian (PMID 27492224)
- Apigenin results in increased positive regulation of locomotion involved in locomotory behavior (PMID 29499247)
